Target: ZGLP1
Organism: Homo sapiens
Identifier: P0C6A0
Protein name: GATA-type zinc finger protein 1

Regulation collected from pathway and interaction resources:
HIF1A (Hypoxia-inducible factor 1-alpha) regulates transcription of ZGLP1 [HTRIdb; PMID 19828020]

Intercellular roles and location: intracellular